Regulon: NtrC regulon
Species: Rhodospirillum rubrum ATCC 11170
Database: RegPrecise 3
Biological process: Nitrogen assimilation
Effector: Phosphorylated NtrB, signal histidine kinase
Regulator family: Fis
Regulator locus tag: Rru_A1678
Regulog: NtrC - Rhodospirillales
Regulator type: Transcription factor
Regulation mode: activator (repressor)
Size: 12 genes in 4 operons
Method: comparative genomics reconstruction; positions are relative to the first gene's start codon

Regulated operons:
Operon nifR3-ntrB-ntrC-ntrY-ntrX
  Site: TGCCTAATATTTAACCA at -162 (score 4.6)
  nifR3 (Rru_A1676): Nitrogen assimilation transcriptional regulator NtrX, Fis family
  ntrB (Rru_A1677): Nitrogen regulation protein NR(II) (EC 2.7.3.-)
  ntrC (Rru_A1678): Nitrogen regulation protein NR(I), Fis family
  ntrY (Rru_A1679): Nitrogen regulation protein NtrY, sensor kinase (EC 2.7.3.-)
  ntrX (Rru_A1680): Nitrogen assimilation transcriptional regulator NtrX, Fis family
Operon amtB
  Site: TGCCCGCTTTACGGGCA at -160 (score 3.9)
  amtB (Rru_A1129): Ammonium transporter
Operon potA-potD-potB-potC
  Sites: TGCAAAAATAATGGGCA at -153 (score 4.5); CGCCCGTATTTAAGGCA at -114 (score 3.8)
  potA (Rru_A2048): Putrescine ABC transporter, ATP-binding component (TC_3.A.1.11.1)
  potD (Rru_A2047): Putrescine ABC transporter, substrate-binding component (TC_3.A.1.11.1)
  potB (Rru_A2046): Putrescine ABC transporter, transmembrane component 1 (TC_3.A.1.11.1)
  potC (Rru_A2045): Putrescine ABC transporter, transmembrane component 2 (TC_3.A.1.11.1)
Operon glnB-glnA
  Site: TGCCTATATTTCGGGCA at -194 (score 4.7)
  glnB (Rru_A2085): Nitrogen regulatory protein P-II
  glnA (Rru_A2086): Glutamine synthetase type I (EC 6.3.1.2)
